Pathway figure: Acp-group transfer catalyzed by PhTYW2
Paper: Structural basis of AdoMet-dependent aminocarboxypropyl transfer reaction catalyzed by tRNA-wybutosine synthesizing enzyme, TYW2. Masataka Umitsu, et al. Proc Natl Acad Sci U S A. 2009 Sep 15;106(37):15616-15621. PMC2747168, F1
Candidate Homo sapiens genes, from OCR of the figure and alias matching: TYW1, TYW3, ADO

Caption: Acp-group transfer catalyzed by PhTYW2. (A) Biosynthetic pathway of wybutosine. The chemical structures of the wyosine derivatives are shown. Modification enzymes, Trm5 and TYW1–4, are involved in each modification step. The chemical groups included in each reaction are shadowed in blue. The chemical structure of AdoMet is shown in the box. The methyl and acp groups are colored green and blue, respectively. (B) In vitro reconstitution of yW-86 synthesis using recombinant PhTYW2. RNaseT1-digested yeast tRNAPhe with the imG-14 intermediate (black), obtained from the ΔTYW2 strain, was reacted with PhTYW2 in the presence (left panel) or absence (right panel) of AdoMet and was analyzed by LC/MS. Mass chromatographs for anticodon-containing fragments including imG-14 (m/z 661, black), yW-86 (m/z 678, green), and yW-173 (m/z 664, red) are overlaid. (C) Kinetic analysis of the acp-group transfer by PhTYW2. The α-carboxyl-14C labeled AdoMet and the imG-14 containing tRNAPhe were incubated at 50 °C with recombinant PhTYW2 (closed circles) and without PhTYW2 (open circles), and the incorporation of α-carboxyl-14C into the tRNAPhe was quantified by scintillation counting. Data are represented as mean ± SE (n = 3).
